AD-integrated pathway and functional modules
Systems pharmacology-based approach to investigate the mechanisms of Danggui-Shaoyao-san prescription for treatment of Alzheimer’s disease. Qihui Wu, et al. BMC Complement Med Ther. 2020;20:282. PMC7501700, F6

AD-integrated pathway and functional modules. The light orange nodes represent targets on the integrated pathway while the dark orange nodes indicate the protein targets of DSS formula. The pink nodes represent the functional modules

Text mining of the figure suggests these Homo sapiens genes: TLR4, HKDC1, LDHA, ENO1, GAPDH, EIF4E, ERBB2, EGF, MTOR, PRKCB, CA1, VEGFA, PRKCA, EGFR, GRB2, SRF, TRADD, PTPN7, DUSP1, CHUK, TNF, JUN, TRAF2, TP53, XIAP, MT-CO2, CD40, TRAF6, RELA, BDNF, SHE, GAB1, IRS1, PRKCD, CALM1, CDC42, BAX, RAC1
